Ocriplasmin (USAN/INN)
KEGG drug D09646
Also called: Ocriplasmin (genetical recombination) (JAN); Jetrea (TN)

## Properties
Formula: C1214H1890N338O348S14
Exact mass: 27219.6676
Mol weight: 27236.99

## Efficacy
Cell adhesion molecule, Enzyme (proteolytic)

## Classification
Anatomical Therapeutic Chemical (ATC) classification > S SENSORY ORGANS > S01 OPHTHALMOLOGICALS > S01X OTHER OPHTHALMOLOGICALS > S01XA Other ophthalmologicals > S01XA22 Ocriplasmin
New drug approvals in the USA [br08319.html] > New molecular entities and new therapeutic biological products
New drug approvals in Europe [br08329.html] > European public assessment reports (EPAR) authorised medicine
New drug approvals in the USA, Europe and Japan [br08328.html] > Approval dates by FDA, EMA and PMDA

## Comment
recombinant C-terminal fragment of human plasmin [EC:3.4.21.7]
Treatment of symptomatic vitreomacular adhesion
ATC code: S01XA22

## Cross-references
CAS: 1048016-09-6
PubChem: 124490386
